Lipopolysaccharide biosynthesis in Klebsiella pneumoniae subsp. pneumoniae (strain ATCC 700721 / MGH 78578)

Class: Bacterial outer membrane biogenesis

Member: Bifunctional polymyxin resistance protein ArnA, gene arnA (KPN78578_38080), UniProt A6TF98, EC 2.1.2.13, 1.1.1.305
  UDP-alpha-D-glucuronate + NAD(+) = UDP-beta-L-threo-pentopyranos-4-ulose + CO2 + NADH [RHEA:24702]
  UDP-4-amino-4-deoxy-beta-L-arabinose + (6R)-10-formyltetrahydrofolate = UDP-4-deoxy-4-formamido-beta-L-arabinose + (6S)-5,6,7,8-tetrahydrofolate + H(+) [RHEA:24706]
  Function: Bifunctional enzyme that catalyzes the oxidative decarboxylation of UDP-glucuronic acid (UDP-GlcUA) to UDP-4-keto-arabinose (UDP-Ara4O) and the addition of a formyl group to UDP-4-amino-4-deoxy-L-arabinose (UDP-L-Ara4N) to form UDP-L-4-formamido-arabinose (UDP-L-Ara4FN). The modified arabinose is attached to lipid A and is required for resistance to polymyxin and cationic antimicrobial peptides.
  Evidence for the pathway: by sequence model
Member: UDP-4-amino-4-deoxy-L-arabinose--oxoglutarate aminotransferase, gene arnB (KPN78578_38100), UniProt A6TFA0, EC 2.6.1.87
  UDP-4-amino-4-deoxy-beta-L-arabinose + 2-oxoglutarate = UDP-beta-L-threo-pentopyranos-4-ulose + L-glutamate [RHEA:24710]
  Cofactors: pyridoxal 5'-phosphate
  Function: Catalyzes the conversion of UDP-4-keto-arabinose (UDP-Ara4O) to UDP-4-amino-4-deoxy-L-arabinose (UDP-L-Ara4N). The modified arabinose is attached to lipid A and is required for resistance to polymyxin and cationic antimicrobial peptides.
  Evidence for the pathway: by sequence model
Member: Undecaprenyl-phosphate 4-deoxy-4-formamido-L-arabinose transferase, gene arnC (KPN78578_38090), UniProt A6TF99, EC 2.4.2.53
  UDP-4-deoxy-4-formamido-beta-L-arabinose + di-trans,octa-cis-undecaprenyl phosphate = 4-deoxy-4-formamido-alpha-L-arabinopyranosyl di-trans,octa-cis-undecaprenyl phosphate + UDP [RHEA:27722]
  Location: Cell inner membrane; Multi-pass membrane protein
  Function: Catalyzes the transfer of 4-deoxy-4-formamido-L-arabinose from UDP to undecaprenyl phosphate. The modified arabinose is attached to lipid A and is required for resistance to polymyxin and cationic antimicrobial peptides.
  Evidence for the pathway: by sequence model
Member: Probable 4-deoxy-4-formamido-L-arabinose-phosphoundecaprenol deformylase ArnD, gene arnD (KPN78578_38070), UniProt A6TF97, EC 3.5.1.n3
  4-deoxy-4-formamido-alpha-L-arabinopyranosyl di-trans,octa-cis-undecaprenyl phosphate + H2O = 4-amino-4-deoxy-alpha-L-arabinopyranosyl di-trans,octa-cis-undecaprenyl phosphate + formate [RHEA:27734]
  Function: Catalyzes the deformylation of 4-deoxy-4-formamido-L-arabinose-phosphoundecaprenol to 4-amino-4-deoxy-L-arabinose-phosphoundecaprenol. The modified arabinose is attached to lipid A and is required for resistance to polymyxin and cationic antimicrobial peptides.
  Evidence for the pathway: by sequence model
Member: Probable 4-amino-4-deoxy-L-arabinose-phosphoundecaprenol flippase subunit ArnE, gene arnE (KPN78578_38050), UniProt A6TF95
  Location: Cell inner membrane; Multi-pass membrane protein
  Function: Translocates 4-amino-4-deoxy-L-arabinose-phosphoundecaprenol (alpha-L-Ara4N-phosphoundecaprenol) from the cytoplasmic to the periplasmic side of the inner membrane.
  Evidence for the pathway: by sequence model
Member: Probable 4-amino-4-deoxy-L-arabinose-phosphoundecaprenol flippase subunit ArnF, gene arnF (KPN78578_38040), UniProt A6TF94
  Location: Cell inner membrane; Multi-pass membrane protein
  Function: Translocates 4-amino-4-deoxy-L-arabinose-phosphoundecaprenol (alpha-L-Ara4N-phosphoundecaprenol) from the cytoplasmic to the periplasmic side of the inner membrane.
  Evidence for the pathway: by sequence model
Member: 2-dehydro-3-deoxyphosphooctonate aldolase, gene kdsA (KPN78578_21950), UniProt A6TAN5, EC 2.5.1.55
  D-arabinose 5-phosphate + phosphoenolpyruvate + H2O = 3-deoxy-alpha-D-manno-2-octulosonate-8-phosphate + phosphate [RHEA:14053]
  Location: Cytoplasm
  Evidence for the pathway: by sequence model
Member: 3-deoxy-manno-octulosonate cytidylyltransferase, gene kdsB (KPN78578_09200), UniProt A6T710, EC 2.7.7.38
  3-deoxy-alpha-D-manno-oct-2-ulosonate + CTP = CMP-3-deoxy-beta-D-manno-octulosonate + diphosphate [RHEA:23448]
  Location: Cytoplasm
  Function: Activates KDO (a required 8-carbon sugar) for incorporation into bacterial lipopolysaccharide in Gram-negative bacteria.
  Evidence for the pathway: by sequence model
